# FIF-FGR2 complex

Organism: Homo sapiens

## Subunits
Apoptosis inhibitor 5 (API5, UniProt Q9BZZ5). Antiapoptotic factor that may have a role in protein assembly. Negatively regulates ACIN1. By binding to ACIN1, it suppresses ACIN1 cleavage from CASP3 and ACIN1-mediated DNA fragmentation. Also known to efficiently suppress E2F1-induced apoptosis. Its depletion enhances the cytotoxic action of the chemotherapeutic drugs.
Fibroblast growth factor 2 (FGF2, UniProt P09038). Acts as a ligand for FGFR1, FGFR2, FGFR3 and FGFR4 (PubMed:8663044). Also acts as an integrin ligand which is required for FGF2 signaling (PubMed:28302677). Binds to integrin ITGAV:ITGB3 (PubMed:28302677). Plays an important role in the regulation of cell survival, cell division, cell differentiation and cell migration (PubMed:8663044, PubMed:28302677). Functions as a potent mitogen in vitro (PubMed:3732516, PubMed:3964259). Can induce angiogenesis (PubMed:23469107, PubMed:28302677).